Curated chemical-gene interactions, Comparative Toxicogenomics Database
Organism: Homo sapiens

The compound results in decreased activity of protein:
- CES1, CES2 (PMID 23123248)

Compound: 1,7-N-heptylene-bis-9,9'-amino-1,2,3,4-tetrahydroacridine (MeSH C122128)
